Organism: Apis mellifera (Honeybee)

Member: Core alpha-(1,3)-fucosyltransferase, gene FucTA, UniProt A0A7M7GAR4, EC 2.4.1.214
  N(4)-{beta-D-GlcNAc-(1->2)-alpha-D-Man-(1->3)-[beta-D-GlcNAc-(1->2)-alpha-D-Man-(1->6)]-beta-D-Man-(1->4)-beta-D-GlcNAc-(1->4)-beta-D-GlcNAc}-L-asparaginyl-[protein] + GDP-beta-L-fucose = N(4)-{beta-D-GlcNAc-(1->2)-alpha-D-Man-(1->3)-[beta-D-GlcNAc-(1->2)-alpha-D-Man-(1->6)]-beta-D-Man-(1->4)-beta-D-GlcNAc-(1->4)-[alpha-L-Fuc(1->3)]-beta-D-GlcNAc}-L-asparaginyl-[protein] + GDP + H(+) [RHEA:24444] PMID:17029591
  Cofactors: Mg(2+)
  Regulation: Completely inactivated by EDTA, Cu(2+) and Zn(2+).
  Location: Golgi apparatus, Golgi stack membrane; Single-pass type II membrane protein
  Function: Core alpha1,3-fucosyltransferase that catalyzes the addition of fucose in an alpha 1-3 linkage to the innermost GlcNAc residue of N-glycans adjacent to the peptide chain.
  Evidence for the pathway: experimental (PMID:17029591)
Member: Lewis-type alpha-(1,3)-fucosyltransferase, gene FucTC, UniProt A0A7M7H6R7, EC 2.4.1.152
  a beta-D-galactosyl-(1->4)-N-acetyl-beta-D-glucosaminyl derivative + GDP-beta-L-fucose = a beta-D-galactosyl-(1->4)-[alpha-L-fucosyl-(1->3)]-N-acetyl-beta-D-glucosaminyl derivative + GDP + H(+) [RHEA:14257] PMID:17029591
  Cofactors: Mg(2+), Ca(2+)
  Regulation: Not inhibited by EDTA.
  Location: Golgi apparatus, Golgi stack membrane; Single-pass type II membrane protein
  Function: Lewis-type alpha1,3-fucosyltransferase that catalyzes the addition of fucose in alpha 1-3 linkage to GlcNAc residues of terminal N-acetyllactosamine (LacNAc) or N,N'-diacetyllactosamine (LacDiNAc) units on glycan antennae (PubMed:17029591). Lacks glycoprotein core alpha1,3-fucosyltransferase activity (By similarity).
  Evidence for the pathway: experimental (PMID:17029591)

Pathway: protein glycosylation (protein modification) in Apis mellifera (Honeybee).
